Organism: Corynebacterium jeikeium (strain K411)

Sub-pathway: AMP from IMP
Step 1 of 2: Adenylosuccinate synthetase, gene purA (jk0222), UniProt Q4JXT3, EC 6.3.4.4
  IMP + L-aspartate + GTP = N(6)-(1,2-dicarboxyethyl)-AMP + GDP + phosphate + 2 H(+) [RHEA:15753]
  Cofactors: Mg(2+)
  Location: Cytoplasm
  Function: Plays an important role in the de novo pathway of purine nucleotide biosynthesis. Catalyzes the first committed step in the biosynthesis of AMP from IMP.
  Evidence for the pathway: by sequence model

Pathway: AMP biosynthesis via de novo pathway (purine metabolism) in Corynebacterium jeikeium (strain K411).
